Class: enzyme

Ligands:
Approved drug: alogliptin (inhibitor, inhibition; pIC50 8.5; human; PMID 22475866)
Approved drug: anagliptin (inhibitor, inhibition; pIC50 8.4; human; PMID 22019046)
Approved drug: cetagliptin (inhibitor, inhibition; pIC50 7.8; human)
Approved drug: cofrogliptin (inhibitor, inhibition; pIC50 8.4; human; PMID 32452679)
Approved drug: fotagliptin (inhibitor, inhibition; pIC50 8.7; human; PMID 37647598)
Approved drug: linagliptin (inhibitor, inhibition; pKi 9.0; human; PMID 18052023)
Approved drug: prusogliptin (inhibitor, inhibition; pIC50 8.3; human; PMID 20483603)
Approved drug: saxagliptin (inhibitor, inhibition; pKi 9.2; human; PMID 19149538)
Approved drug: sitagliptin (inhibitor, inhibition; pIC50 8.1; human; PMID 20927248)
Approved drug: teneligliptin (inhibitor, inhibition, selective; pIC50 9.4; human; PMID 22959556)
Approved drug: vildagliptin (inhibitor, inhibition; pIC50 8.0; human; PMID 35760756)
Approved drug: vildagliptin (inhibitor, inhibition; pKi 7.8; human; PMID 19149538)
begelomab (antibody, binding, selective; pKd 10.0; human)
ZY15557 (inhibitor, competitive, selective; pKi 8.3; human; PMID 28452143)
compound 1 [Xiao et al. 2014] (inhibitor, inhibition; pIC50 6.6; human)
compound 24dd [PMID: 20684603] (inhibitor, inhibition, selective; pKi 8.9; human; PMID 20684603)
compound 9 [PMID: 20718420] (inhibitor, inhibition; pIC50 4.7; human; PMID 20718420)
omarigliptin (inhibitor, inhibition, selective; pKi 9.1; human; PMID 24660890)
talabostat (inhibitor, inhibition; pKi 9.7; human; PMID 18783201)

Target: dipeptidyl peptidase 4
Family: S9: Prolyl oligopeptidase
Genes: human DPP4; mouse Dpp4; rat Dpp4